Organism: Salmo salar
EC: 4.2.1.11
Domains: Enolase_C (PF00113), Enolase_N (PF03952)

Reactions
reaction R00658 (experimental data)

Pathways
Biosynthesis of amino acids (map01230); Carbon metabolism (map01200); glycolysis; Glycolysis / Gluconeogenesis (map00010); RNA degradation (map03018)

Gene Ontology
Biological process: glycolysis
Cellular component: phosphopyruvate hydratase complex
Molecular function: magnesium ion binding; phosphopyruvate hydratase activity

References
PMID 19878547, PMID 23786287

Protein: Beta-enolase (gene ENO3, UniProt B5DGQ7, HMDBP13016); also called 2-phospho-D-glycerate hydro-lyase, Enolase 3, Muscle-specific enolase, Skeletal muscle enolase, MSE